Target: OR2M5
Organism: Homo sapiens
Identifier: A3KFT3
Protein name: Olfactory receptor 2M5

Regulation collected from pathway and interaction resources:
- E2F4 (Transcription factor E2F4) regulates transcription of OR2M5 [HTRIdb; PMID 17531812]

Intercellular roles and location: cell surface, extracellular, plasma membrane, plasma membrane transmembrane, receptor, transmembrane